APP cleavage pathways
Do anti-amyloid beta protein antibody cross reactivities confound Alzheimer disease research?. Sally Hunter, et al. J Negat Results Biomed. 2017;16:1. PMC5270220, F1

APP cleavage pathways. Green: sequential α- and γ- cleavages of the α- pathway, red: sequential β- and γ- cleavages of the β- pathway, grey: alternative fragments from β’ cleavage or shared full length APP and AICD. Other cleavage pathways such as δ and η are not shown

Text mining of the figure suggests these Homo sapiens genes: APP, ADAM10, ADAM9, BACE2, BACE1
